Text mining of the figure suggests these Homo sapiens genes: PRKN, UCHL1

Caption: Putative mechanisms of α-synuclein neurodegeneration in familial PD.Notes: The presence of Lewy bodies in PD is caused by a failure to properly dispose of α-synuclein. Point mutations in α-synuclein and the recently described Iowan functional duplication lead to excessive intracellular accumulation of α-synuclein, resulting in spontaneous oligomerization of this protein. Mutant α-synuclein can inhibit proteasomal activity, potentially leading to enhanced accumulation; soluble α-synuclein protofibrils and intracellular protein aggregates have been shown to impair the proteasome. Dopamine may also form stable adducts with protofibrils, potentially enhancing this toxicity. Genetic mutations associated with the UPP pathway, including parkin and UCH-L1, are associated with familiar PD. Combined with other cellular stress, this leads to neuronal loss.Copyright © 2003. Elsevier. Reproduced with permission from Eriksen JL, Dawson TM, Dickson DW, Petrucelli L. Caught in the act: α-synuclein is the culprit in Parkinson’s disease. Neuron. 2003;40(3):453–456.Abbreviations: PD, Parkinson’s disease; UCH-L1, ubiquitin carboxy-terminal hydrolase L1; UPP, ubiquitin proteasome pathway.
Paper: Advances with microRNAs in Parkinson’s disease research. Liuqing Ma, et al. Drug Des Devel Ther. 2013;7:1103-1113. PMC3792848, F2
Pathway figure: Putative mechanisms of Alpha-synuclein neurodegeneration in familial PD.Notes: The presence of Lewy bodies in PD is caused by a failure to properly dispose of Alpha-synuclein
